EC 4.1.99.2: tyrosine phenol-lyase (BRENDA) (part 1 of 3)
Reaction: L-tyrosine + H2O = phenol + pyruvate + NH3
Class: Lyases > Carbon-carbon lyases > Other carbon-carbon lyases
Synonyms: beta-tyrosinase, Fn-TPL, L-tyrosine phenol-lyase, phenol-lyase, tyrosine, TnaA, TPL, tyrosine phenol lyase, tyrosine phenol-lyase, tyrosine-phenol lyase
BRENDA pathways: purine metabolism; serine metabolism; tyrosine metabolism
KEGG pathways: Biosynthesis of secondary metabolites; Glycine, serine and threonine metabolism; Tyrosine metabolism
MetaCyc pathways: D-serine degradation; L-cysteine degradation II; L-methionine biosynthesis II; L-serine degradation; L-tryptophan degradation II (via pyruvate); felinine and 3-methyl-3-sulfanylbutan-1-ol biosynthesis; glutathione-mediated detoxification I; glycine betaine degradation I; glycine betaine degradation III; purine nucleobases degradation II (anaerobic)

Kiick, D.M.; Phillips, R.S. Mechanistic deductions from kinetic isotope effects and pH studies of pyridoxal phosphate dependent carbon-carbon lyases: Erwinia herbicola and Citrobacter freundii tyrosine phenol-lyase (1988), Biochemistry, 27, 7333-7338.
Organisms: Citrobacter freundii, Pantoea agglomerans
Reaction and mechanism: L-tyrosine + H2O = phenol + pyruvate + NH3 (mechanism appears to require two bases, one of which abstracts the proton from the 2-position of the substrate to form a quinonoid intermediate and the second of which acting in concert with proton transfer from the first group to C-1 of the phenolic ring, abstracts the substrate hydroxyl group to facilitate cyclohexadienone formation and subsequent elimination of phenol) [Pantoea agglomerans, Citrobacter freundii]
Substrates and products: Tyr + H2O -> phenol + pyruvate + NH3 (L-Tyr) [Pantoea agglomerans, Citrobacter freundii]

Demidkina, T.V.; Myagkikh, I.V.; Antson, A.A.; Harutyunyan, E.H. Crystallization and crystal data on tyrosine phenol-lyase (1988), FEBS Lett., 232, 381-382.
Organisms: Citrobacter freundii
Cofactors: pyridoxal 5'-phosphate (required)

Demidkina, T.V.; Myagkikh, I.V.; Azhayev, A.V. Transamination catalysed by tyrosine phenol-lyase from Citrobacter intermedius (1987), Eur. J. Biochem., 170, 311-316.
Organisms: Citrobacter intermedius
Substrates and products: L-Ala + pyridoxal phosphate => pyridoxamine phosphate + keto acid; L-m-Tyr + pyridoxal phosphate => pyridoxamine phosphate + keto acid; L-Phe + pyridoxal phosphate => pyridoxamine phosphate + keto acid; L-Ser + pyridoxal phosphate => pyridoxamine phosphate + keto acid; Ser + H2O -> ? + pyruvate + NH3; Tyr + H2O -> phenol + pyruvate + NH3 (L-Tyr)
Inhibitors (-): L-Ala (competitive); L-m-Tyr (competitive); L-Phe (competitive)
KM: 0.24 mM for Tyr (beta-elimination); 0.94 mM for L-m-Tyr (transamination); 4.15 mM for Phe (beta-elimination); 6.1 mM for Ala (beta-elimination); 34 mM for Ser (beta-elimination); 51 mM for Ser (transamination)
kcat: 0.0008 s-1 for Phe (beta-elimination); 0.001 s-1 for Ser (transamination); 0.00153 s-1 for Ala (beta-elimination); 0.00268 s-1 for L-m-Tyr (transamination); 0.012 s-1 for Ser (beta-elimination); 0.2 s-1 for Tyr (beta-elimination)

Palice, M.M.; Shen, S.J.; Schleicher, E.; Kumagai, H.; Sawada, S.; Yamada, H.; Floss, H.G. Stereochemistry and mechanism of reactions catalyzed by tyrosine phenol-lyase from Escherichia intermedia (1987), Z. Naturforsch. C, 42, 307-318.
Organisms: Citrobacter intermedius
Protein: formerly Escherichia intermedia
Reaction and mechanism: L-tyrosine + H2O = phenol + pyruvate + NH3 (single-base racemization mechanism, proceeds with retention of configuration at C-beta)
Substrates and products: Ser + H2O -> ? + pyruvate + NH3; Tyr + H2O -> phenol + pyruvate + NH3 (L-Tyr); Tyr + H2O -> phenol + pyruvate + NH3 (D-Tyr)

Nagasawa, T.; Ishii, T.; Yamada, H. Location of tyrosine phenol-lyase in some Gram-negative bacteria (1985), FEMS Microbiol. Lett., 30, 269-272.
Organisms: Citrobacter intermedius, Escherichia coli, Morganella morganii
Natural substrates and products: inducible enzyme [Escherichia coli, Citrobacter intermedius, Morganella morganii]
Localisation: cytoplasm [Escherichia coli, Citrobacter intermedius, Morganella morganii]

Pierson, H.F.; Meadows, G.G. Properties of stearylamine liposomes containing tyrosine phenol-lyase (1981), Biochim. Biophys. Acta, 676, 177-186.
Organisms: Pantoea agglomerans
Cofactors: pyridoxal 5'-phosphate (cofactor)
Stability: liposomal encapsulation increases stability of the enzyme at 4°C for 3 weeks and at temperatures up to 61°C, little protection against trypsin and no protection against whole mouse plasma in vitro
Storage: 4°C, 3 days, negligible activity after 3 days

Nagasawa, T.; Utagawa, T.; Goto, J.; Kim, C.J.; Tani Y.; Kumagai, H.; Yamada, H. Syntheses of L-tyrosine-related amino acids by tyrosine phenol-lyase of Citrobacter intermedius (1981), Eur. J. Biochem., 117, 33-40.
Organisms: Citrobacter intermedius
Reaction and mechanism: L-tyrosine + H2O = phenol + pyruvate + NH3 (NH3 is the first substrate which interacts with bound pyridoxal 5'-phosphate, pyruvate is the second substrate)
Substrates and products: 2-bromo-L-Tyr + H2O <=> 2-bromophenol + pyruvate + NH3; 2-bromophenol + pyruvate + NH3 <=> 2-bromo-L-Tyr + H2O; 2-chloro-L-Tyr + H2O <=> 2-chlorophenol + pyruvate + NH3; 2-chlorophenol + pyruvate + NH3 <=> 2-chloro-L-Tyr + H2O; 2-fluoro-L-Tyr + H2O <=> 2-fluorophenol + pyruvate + NH3; 2-fluorophenol + pyruvate + NH3 <=> 2-fluoro-L-Tyr + H2O; 2-methoxy-L-Tyr + H2O <=> 2-methoxyphenol + pyruvate + NH3; 2-methoxyphenol + pyruvate + NH3 <=> 2-methoxy-L-Tyr + H2O; 2-methyl-L-Tyr + H2O <=> 2-methylphenol + pyruvate + NH3; 2-methylphenol + pyruvate + NH3 <=> 2-methyl-L-Tyr + H2O; 3-bromo-L-Tyr + H2O <=> 3-bromophenol + pyruvate + NH3; 3-bromophenol + pyruvate + NH3 <=> 3-bromo-L-Tyr + H2O; 3-chloro-L-Tyr + H2O <=> 3-chlorophenol + pyruvate + NH3; 3-chlorophenol + pyruvate + NH3 <=> 3-chloro-L-Tyr + H2O; 3-fluoro-L-Tyr + H2O <=> 3-fluorophenol + pyruvate + NH3; 3-fluorophenol + pyruvate + NH3 <=> 3-fluoro-L-Tyr + H2O; 3-methyl-L-Tyr + H2O <=> 3-methylphenol + pyruvate + NH3; 3-methylphenol + pyruvate + NH3 <=> 3-methyl-L-Tyr + H2O; L-Phe + H2O <=> ?; phenol + pyruvate + NH3 <=> Tyr + H2O; Tyr + H2O <=> phenol + pyruvate + NH3 (L-Tyr)
Cofactors: pyridoxal 5'-phosphate (cofactor)
Inhibitors (-): 1,2-dihydroxybenzene (cleavage of Tyr); 1,3-dihydroxybenzene (cleavage of Tyr); 2-Aminophenol (cleavage of Tyr); 2-bromophenol (cleavage of Tyr); 2-chlorophenol (cleavage of Tyr); 2-Fluorophenol (cleavage of Tyr); 2-iodophenol (cleavage of Tyr); 2-methylphenol (cleavage of Tyr); 3-Aminophenol (cleavage of Tyr); 3-bromophenol (cleavage of Tyr); 3-chlorophenol (cleavage of Tyr); 3-Fluorophenol (cleavage of Tyr); 3-iodophenol (cleavage of Tyr); 3-methylphenol (cleavage of Tyr); 4-Aminophenol (cleavage of Tyr); 4-hydroxypyridine (cleavage of Tyr); phenol (cleavage of Tyr)
KM: 0.21 mM for p-L-Tyr; 0.35 mM for 2-fluoro-L-Tyr; 0.4 mM for 3-fluoro-L-Tyr; 0.7 mM for 2-Chloro-L-Tyr; 1.4 mM for 3-bromo-L-Tyr; 1.6 mM for 2-methoxy-L-Tyr; 2 mM for L-Phe; 3 mM for 3-Chloro-L-Tyr; 3.5 mM for 2-bromo-L-Tyr; 3.7 mM for 2-Methyl-L-Tyr; 4.1 mM for 3-methyl-L-Tyr
Specific activity: 0.65 µmol/min/mg
Purification: partial

Faleev, N.G.; Sadovnikova, M.S.; Martinkova, N.S.; Belikov, V.M. Catalytic properties of extracts from tyrosine phenol lyase producing cells of Escherichia intermedia: multienzyme complex instead of the single multisubstrate enzyme (1981), Enzyme Microb. Technol., 3, 219-224.
Organisms: Citrobacter intermedius
Protein: Escherichia intermedia A-21; formerly Escherichia intermedia
Natural substrates and products: adaptive enzyme responsible for cells' growth on media with L-Tyr as the sole source of carbon
Substrates and products: Tyr + H2O -> phenol + pyruvate + NH3
Cofactors: pyridoxal 5'-phosphate (cofactor)
Inhibitors (-): L-Ala; L-Phe

McKenzie, D.; Robb, D.A. The periplasmic location of tyrosine phenol-lyase in Erwinia herbicola (1980), FEMS Microbiol. Lett., 9, 255-258.
Organisms: Pantoea agglomerans
Localisation: periplasm

Faleev, N.G.; Martinkova, N.S.; Sadovnikova, M.S.; Saporovskaya, M.B.; Belikov, V.M. Reactions of partially purified tyrosine phenol lyase with threonine and other amino acids (1979), Enzyme Microb. Technol., 1, 269-272.
Organisms: Citrobacter intermedius
Protein: Escherichia intermedia A-21
Substrates and products: allothreonine + ? -> Gly + ?; catalyzes racemization of L-Ala; Ser + H2O -> ? + pyruvate + NH3; Thr + ? -> 2-oxobutanoate + ? (alpha,beta-elimination); Thr + ? -> 2-oxobutanoate + ? (D-Thr); Thr + ? -> 2-oxobutanoate + ? (L-Thr); Tyr + H2O -> phenol + pyruvate + NH3 (L-Tyr)
Cofactors: pyridoxal 5'-phosphate (cofactor)
Purification: partial

Muro, T.; Nakatani, H.; Hiromi, K.; Kumagai, H.; Yamada, H. Elementary processes in the interaction of tyrosine phenol lyase with inhibitors and substrate (1978), J. Biochem., 84, 633-640.
Organisms: Citrobacter intermedius
Substrates and products: Tyr + H2O -> phenol + pyruvate + NH3 (L-Tyr)
Inhibitors (-): D-Ala (competitive); L-Ala; L-m-Tyr (competitive)

Carman, G.M.; Levin, R.E. Partial purification and some properties of tyrosine phenol-lyase from Aeromonas phenologenes ATCC 29063 (1977), Appl. Environ. Microbiol., 33, 192-198.
Organisms: Aeromonas phenologenes
Protein: ATCC 29063
Substrates and products: Tyr + H2O -> phenol + pyruvate + NH3
Cofactors: pyridoxal 5'-phosphate (cofactor); pyridoxal 5'-phosphate (Km: 0.032 mM)
KM: 0.23 mM for L-Tyr
Specific activity: 2.8 µmol/min/mg
Molecular weight: 380000 Da (gel filtration, nnon-denaturing PAGE)
pH optimum: 8.5
pH range: 7-9.5 (pH 7.0: about 25% of maximal activity, pH 9.5: about 60% of maximal activity)
Thermal stability: 40 °C; 50 °C; 60 °C (10 min, about 45% loss of activity); 70 °C (10 min, complete loss of activity)
Stability: not stable to freezing and thawing
Storage: 2°C, 0.02 M phosphate buffer + mercaptoethanol, pH 7.0, 1 week, 50% loss of activity
Purification: partial

Yamada, H.; Kumagai, H. Synthesis of L-tyrosine-related amino acids by beta-tyrosinase (1975), Adv. Appl. Microbiol., 19, 249-288.
Organisms: Citrobacter intermedius, Pantoea agglomerans
Protein: Escherichia intermedia A-21 [Citrobacter intermedius]
Reaction and mechanism: L-tyrosine + H2O = phenol + pyruvate + NH3 (mechanism) [Pantoea agglomerans, Citrobacter intermedius]
Cofactors: pyridoxal 5'-phosphate (cofactor) [Pantoea agglomerans, Citrobacter intermedius]; pyridoxal 5'-phosphate (2 pyridoxal 5'-phosphate binding sites per mol of enzyme) [Pantoea agglomerans, Citrobacter intermedius]

Enei, H.; Matsui, H.; Okumura, S.; Yamada, H. Elimination, replacement and isomerization reactions by intact cells containing tyrosine phenol lyase (1972), Agric. Biol. Chem., 36, 1869-1876.
Organisms: Pantoea agglomerans, Pantoea agglomerans ATCC 21434
Protein: ATCC21434 [Pantoea agglomerans, Pantoea agglomerans ATCC 21434]
Substrates and products: 3,4-dihydroxyphenyl-L-Ala + H2O -> pyrocatechol + NH3 + pyruvate (i.e. L-dopa) [Pantoea agglomerans, Pantoea agglomerans ATCC 21434]; 3-fluoro-L-Tyr + H2O -> 3-fluorophenol + pyruvate + NH3 [Pantoea agglomerans, Pantoea agglomerans ATCC 21434]; L-Cys + H2O -> ? + pyruvate + NH3 [Pantoea agglomerans, Pantoea agglomerans ATCC 21434]; L-cystine + H2O -> ? + pyruvate + NH3 [Pantoea agglomerans, Pantoea agglomerans ATCC 21434]; L-Ser + phenol -> L-Tyr + H2O [Pantoea agglomerans]; L-Ser + pyrocatechol -> 3,4-dihydroxyphenyl-L-Ala + H2O (product: i.e. L-dopa) [Pantoea agglomerans]; S-methyl-L-Cys + H2O -> ? + pyruvate + NH3 [Pantoea agglomerans]; Ser + H2O -> ? + pyruvate + NH3 (L-Ser) [Pantoea agglomerans]; Ser + H2O -> ? + pyruvate + NH3 (D-Ser) [Pantoea agglomerans]; Tyr + H2O -> phenol + pyruvate + NH3 [Pantoea agglomerans, Pantoea agglomerans ATCC 21434]

Enei, H.; Matsui, H.; Yamashita, K.; Okumura, S.; Yamada, H. Distribution of tyrosine phenol lyase in microorganisms (1972), Agric. Biol. Chem., 36, 1861-1868.
Organisms: Bacillus cereus, Citrobacter freundii, Escherichia coli, Klebsiella aerogenes, Morganella morganii, Pantoea agglomerans, Pseudomonas pelurida, Pseudomonas trifolii, Salmonella enterica subsp. enterica serovar Typhimurium, Xanthomonas campestris, Citrobacter intermedius
Protein: formerly Escherichia intermedia [Citrobacter intermedius]
Substrates and products: L-Ser + phenol -> L-Tyr + H2O [Salmonella enterica subsp. enterica serovar Typhimurium, Escherichia coli, Klebsiella aerogenes, Bacillus cereus, Pantoea agglomerans, Citrobacter freundii, Xanthomonas campestris, Morganella morganii, Pseudomonas pelurida, Pseudomonas trifolii]; L-Ser + pyrocatechol -> 3,4-dihydroxyphenyl-L-Ala + H2O [Salmonella enterica subsp. enterica serovar Typhimurium, Escherichia coli, Klebsiella aerogenes, Bacillus cereus, Pantoea agglomerans, Citrobacter freundii, Xanthomonas campestris, Morganella morganii, Pseudomonas pelurida, Pseudomonas trifolii]
Specific activity: 0.935 µmol/min/mg [Pantoea agglomerans]

Kumagai, H.; Kashima, N.; Torii, H.; Yamada, H.; Enei, H.; Okumura, S. Purification, crystallization and properties of tyrosine phenol lyase from Erwinia herbicola (1972), Agric. Biol. Chem., 36, 472-482.
Organisms: Pantoea agglomerans
Substrates and products: S-methyl-L-Cys + H2O -> ? + pyruvate + NH3; Ser + H2O -> ? + pyruvate + NH3 (L-Ser); Tyr + H2O -> phenol + pyruvate + NH3
Cofactors: pyridoxal 5'-phosphate (contains 2 mol of pyridoxal phosphate per mol of enzyme); pyridoxal 5'-phosphate (Km: 0.00152 mM)
Inhibitors (-): L-Ala (inhibits pyruvate formation from L-Tyr); L-Phe (inhibits pyruvate formation from L-Tyr); phenol (cleavage of Tyr; mixed type inhibion); pyrocatechol (inhibits pyruvate formation from L-Tyr, mixed type)
KM: 4.17 mM for S-methyl-L-Cys; 28.6 mM for L-Ser
Molecular weight: 159000 Da (calculation from diffusion and sedimentation data)
pH optimum: 8.2

Yamada, H.; Kumagai, H.; Kashima, N.; Torii, H.; Enei, H.; Okumura, S. Synthesis of L-tyrosine from pyruvate, ammonia and phenol by crystalline tyrosine phenol lyase (1972), Biochem. Biophys. Res. Commun., 46, 370-374.
Organisms: Citrobacter intermedius
Protein: formerly Escherichia intermedia
Substrates and products: phenol + pyruvate + NH3 -> Tyr + H2O; pyrocatechol + pyruvate + NH3 -> 3,4-dihydroxyphenyl-L-Ala + H2O; resorcinol + pyruvate + NH3 -> 2,4-dihydroxyphenyl-L-Ala
KM: 4.4 mM for phenol; 5.1 mM for pyruvate
Specific activity: 1.94 µmol/min/mg
pH optimum: 8.5-9 (synthesis of L-Tyr from pyruvate, ammonia and phenol)

Kumagai, H.; Yamada, H.; Matsui, H.; Ohkishi, H.; Ogata, K. Tyrosine phenol lyase. I. Purification, crystallization, and properties (1970), J. Biol. Chem., 245, 1767-1772.
Organisms: Citrobacter intermedius
Protein: Escherichia intermedia A-21
Substrates and products: L-Cys + H2O -> ? + pyruvate + NH3; S-methyl-L-Cys + H2O -> ? + pyruvate + NH3; Ser + H2O -> ? + pyruvate + NH3; Tyr + H2O -> phenol + pyruvate + NH3 (L-Tyr); Tyr + H2O -> phenol + pyruvate + NH3 (D-Tyr)
pH optimum: 8.2
Thermal stability: 40 °C (stable up to); 50 °C (rapid inactivation above)

Kumagai, H.; Yamada, H.; Matsui, H.; Ohkishi, H.; Ogata, K. Tyrosine phenol lyase. II. Cofactor requrements (1970), J. Biol. Chem., 245, 1773-1777.
Organisms: Citrobacter intermedius
Protein: Escherichia intermedia A-21
Cofactors: pyridoxal 5'-phosphate (cofactor)
Metals and ions: K+ (K+ or NH4+ required for maximal activity); NH4+ (K+ or NH4+ required for maximal activity)
Inhibitors (-): L-Ala (competitive)

Lee, S.G.; Hong, S.G.; Sung, M.H. Removal and bioconversion of phenol in wastewater by a thermostable beta-tyrosinase (1996), Enzyme Microb. Technol., 19, 374-377.
Organisms: Symbiobacterium sp., Symbiobacterium sp. SMH1
Protein: SMH1 [Symbiobacterium sp., Symbiobacterium sp. SMH1]
pH optimum: 7.5-8 [Symbiobacterium sp.]
pH range: 6.5-9.2 (pH 6.5: about 45% of maximal activity, pH 9.2: about 40% of maximal activity) [Symbiobacterium sp.]
Temperature optimum: 55-60 °C [Symbiobacterium sp.]
Temperature range: 37-75 °C (37°C: about 65% of maximal activity, 75°C: about 45% of maximal activity) [Symbiobacterium sp.]
Application: degradation (removal and bioconversion of phenol in wastewater by a thermostable beta-tyrosinase) [Symbiobacterium sp.]

Pletnev, S.V.; Isupov, M.N.; Dauter, Z.; Wilson, K.S.; Faleev, N.G.; Harutyunyan, E.G.; Demidkina, T.V. Purification and crystals of tyrosine phenol-lyase from Erwinia herbicola (1996), Biochem. Mol. Biol. Int., 38, 37-42.
Organisms: Pantoea agglomerans

Chen, H.; Gollnick, P.; Phillips, R.S. Site-directed mutagenesis of His343-->Ala in Citrobacter freundii tyrosine phenol-lyase. Effects on the kinetic mechanism and rate-determining step (1995), Eur. J. Biochem., 229, 540-549.
Organisms: Citrobacter freundii
Protein: wild type enzyme and mutant enzyme H343A
Substrates and products: Ala + H2O -> ? (L-Ala); Ala + H2O -> ? (D-Ala); D-Ala + H2O -> ?; S-(o-nitrophenyl)-L-Cys + H2O -> ?; S-benzoyl-L-Cys + H2O -> ?; S-benzyl-L-Cys + H2O -> ? + pyruvate + NH3; S-ethyl-L-Cys + H2O -> ?; S-methyl-L-Cys + H2O -> ? + pyruvate + NH3; Ser + H2O -> ? + pyruvate + NH3 (L-Ser); Tyr + H2O -> phenol + pyruvate + NH3
KM: 0.1 mM for S-(o-nitrophenyl)-L-Cys (wild-type enzyme); 0.1 mM for 3-fluoro-L-Tyr (wild-type enzyme); 0.2 mM for L-Tyr (wild-type enzyme); 0.2 mM for S-benzyl-L-Cys (wild-type enzyme); 0.5 mM for S-(o-nitrophenyl)-L-Cys (mutant enzyme H343A); 1.2 mM for S-ethyl-L-Cys (mutant enzyme H343A); 1.2 mM for S-benzyl-L-Cys (mutant enzyme H343A); 1.2 mM for 3-fluoro-L-Tyr (mutant enzyme H343A); 2.2 mM for L-Tyr (mutant enzyme H343A); 3.4 mM for S-methyl-L-Cys (wild-type enzyme); 6.6 mM for S-ethyl-L-Cys (wild-type enzyme); 11 mM for L-Ala (wild-type enzyme); 11 mM for L-Ser (mutant enzyme H343A); 12.99 mM for S-methyl-L-Cys (mutant enzyme H343A); 18 mM for L-Ser (wild-type enzyme); 32 mM for D-Ala (wild-type enzyme, alpha,beta-elimination); 56.4 mM for S-methyl-L-Cys (wild-type enzyme); 103 mM for L-Ala (mutant enzyme H343A)
kcat: 0.004 s-1 for D-Ala (mutant enzyme H343A); 0.01 s-1 for D-Ala (wild-type enzyme); 0.02 s-1 for S-benzoyl-L-Cys (mutant enzyme H343A); 0.03 s-1 for L-Ala (wild-type enzyme); 0.07 s-1 for L-Ser (mutant enzyme H343A); 0.15 s-1 for S-methyl-L-Cys (mutant enzyme H343A); 0.17 s-1 for L-Ser (wild-type enzyme); 0.18 s-1 for 3-fluoro-L-Tyr (mutant enzyme H343A); 0.42 s-1 for L-Tyr (mutant enzyme H343A); 0.52 s-1 for S-benzyl-L-Cys (wild-type enzyme); 1.4 s-1 for 3-fluoro-L-Tyr (wild-type enzyme); 1.4 s-1 for S-ethyl-L-Cys (mutant enzyme H343A); 1.55 s-1 for S-(o-nitrophenyl)-L-Cys (mutant enzyme H343A); 3.5 s-1 for L-Tyr (wild-type enzyme); 3.88 s-1 for S-ethyl-L-Cys (wild-type enzyme); 5.1 s-1 for S-(o-nitrophenyl)-L-Cys (wild-type enzyme)
Specific activity: 1.9 µmol/min/mg
Variants: H343A (all substrates for alpha,beta-elimination, except S-ethyl-L-Cys, exhibit lower turnover number values with the mutant enzyme than with the wild-type enzyme. The mutant shows slower rates of deuterium isotope exchange for L-Phe and L-Met than does the wild type enzyme. The turnover-number for 3-fluoro-L-Tyr is pH-dependent for the mutant enzyme, whereas it is pH-independent for the wild-type enzyme. His343 does play an important function in catalysis, possibly by facilitating the conformational change from an open' to closed' form when substrates bind)
Purification: mutant enzyme His343Ala

Foor, F.; Morin, N.; Bostian, K.A. Production of L-dihydroxyphenylalanine in Escherichia coli with the tyrosine phenol-lyase gene cloned from Erwinia herbicola (1993), Appl. Environ. Microbiol., 59, 3070-3075.
Organisms: Pantoea agglomerans
Substrates and products: catechol + pyruvate + NH3 -> L-dihydroxyphenylalanine
Cloning: expression in Escherichia coli, fusion to the lac and tac promoters, erpressed at high levels in the presence of isopropyl-beta-D-thiogalactopyranoside or lactose as inducer

Hirahara, T.; Horinouchi, S.; Beppu, T. Cloning, nucleotide sequence, and overexpression in Escherichia coli of the beta-tyrosinase gene from an obligately symbiotic thermophile, Symbiobacterium thermophilum (1993), Appl. Microbiol. Biotechnol., 39, 341-346.
Organisms: Symbiobacterium thermophilum
Subunits: x * 52269, calculation from nucleotide sequence
Molecular weight: 52269 Da (x * 52269, calculation from nucleotide sequence)
Cloning: expression in Escherichia coli

Suzuki, S.; Hirahara, T.; Shim, J.K.; Horinouchi, S.; Beppu, T. Purification and properties of thermostable beta-tyrosinase from an obligate symbiotic thermophile, Symbiobacterium thermophilum (1992), Biosci. Biotechnol. Biochem., 56, 84-89.
Organisms: Symbiobacterium thermophilum
Substrates and products: 3-chloro-L-Ala + H2O -> ?; L-Cys + H2O -> ? + pyruvate + NH3; pyrocatechol + pyruvate + NH3 -> 3,4-dihydroxyphenyl-L-Ala + H2O; S-methyl-L-Cys + H2O -> ? + pyruvate + NH3; Ser + H2O -> ? + pyruvate + NH3 (L-Ser); Tyr + H2O -> phenol + pyruvate + NH3 (L-Tyr); Tyr + H2O -> phenol + pyruvate + NH3 (D-Tyr)
Metals and ions: K+ (5-10 mM, accelerates activity); NH4+ (5-10 mM, accelerates activity)
KM: 0.054 mM for L-Tyr; 1.67 mM for S-methyl-L-Cys; 10.2 mM for 3-chloro-L-Ala
Specific activity: 8.133 µmol/min/mg
Subunits: tetramer (4 * 48000, SDS-PAGE)
Molecular weight: 48000 Da (4 * 48000, SDS-PAGE); 200000 Da (gel filtration)
pH optimum: 7
Temperature optimum: 80 °C
Temperature range: 60-85 °C (about 35% of maximal activity at 60°C and 85°C)
pH stability: 6-11 (25°C, 48 h)
Thermal stability: 80 °C (20 min, stable up to); 85 °C (20 min, about 25% loss of activity); 90 °C (20 min, about 90% loss of activity)

Anderson, W.A.; Moo-Young, M.; Legge, R.L. Development of a multienzyme reactor for dopamine synthesis: I. Enzymology and kinetics (1992), Biotechnol. Bioeng., 39, 781-789.
Organisms: Pantoea agglomerans
Substrates and products: 3,4-dihydroxyphenyl-L-Ala + H2O -> pyrocatechol + NH3 + pyruvate; catechol + pyruvate + NH3 -> L-dihydroxyphenylalanine; pyrocatechol + pyruvate + NH3 -> 3,4-dihydroxyphenyl-L-Ala + H2O
KM: 40 mM for catechol; 110 mM for pyruvate; 250 mM for NH3
Application: synthesis (development of a multienzyme reactor with ec 4.1.99.2 and ec 4.1.1.25 for dopamine synthesis)

Faleev, N.G.; Spirina, S.N.; Ivoilov, V.S.; Demidkina, T.V.; Phillips, R.S. The catalytic mechanism of tyrosine phenol-lyase from Erwinia herbicola: the effect of substrate structure on pH-dependence of kinetic parameters in the reactions with ring-substituted tyrosines (1996), Z. Naturforsch. C, 51, 363-370.
Organisms: Pantoea agglomerans
Reaction and mechanism: L-tyrosine + H2O = phenol + pyruvate + NH3 (mechanism)
Substrates and products: 2-chloro-L-Tyr + H2O -> 2-chlorophenol + pyruvate + NH3; 2-fluoro-L-Tyr + H2O -> 2-fluorophenol + pyruvate + NH3; 3,4-dihydroxyphenyl-L-Ala + H2O -> pyrocatechol + NH3 + pyruvate; 3-fluoro-L-Tyr + H2O -> 3-fluorophenol + pyruvate + NH3; Tyr + H2O -> phenol + pyruvate + NH3
KM: pH-independent kinetic constants for substrates bearing small substituents
kcat: pH-independent kinetic constants for substrates bearing small substituents
Specific activity: 3.9 µmol/min/mg

Lee, S.G.; Hong, S.P.; Choi, Y.H.; Chung, Y.J.; Sung, M.H. Thermostable tyrosine phenol-lyase of Symbiobacterium sp. SC-1: gene cloning, sequence determination, and overproduction in Escherichia coli (1997), Protein Expr. Purif., 11, 263-270.
Organisms: Symbiobacterium sp., Symbiobacterium sp. SC-1
Protein: SC-1 [Symbiobacterium sp., Symbiobacterium sp. SC-1]
Subunits: x * 52196, calculation from nucleotide sequence [Symbiobacterium sp.]
Molecular weight: 52196 Da (x * 52196, calculation from nucleotide sequence) [Symbiobacterium sp.]; 202000 Da (gel filtration) [Symbiobacterium sp.]
Thermal stability: 70 °C (30 min, stable up to) [Symbiobacterium sp.]; 80 °C (30 min, 70% loss of activity) [Symbiobacterium sp.]
Cloning: expression in Escherichia coli [Symbiobacterium sp.]

Chen, H.; Phillips, R.S. Binding of phenol and analogues to alanine complexes of tyrosine phenol-lyase from Citrobacter freundii: implications for the mechanisms of alpha,beta-elimination and alanine racemization (1993), Biochemistry, 32, 11591-11599.
Organisms: Citrobacter freundii
Substrates and products: D-Ala + H2O -> ?; catalyzes racemization of L-Ala
KM: 32 mM for D-Ala (racemization)
kcat: 0.008 s-1 for D-Ala (racemization)

Sundaraju, B.; Antson, A.A.; Phillips, R.S.; Demidkina, T.V.; Barbolina, M.V.; Gollnick, P.; Dodson, G.G.; Wilson, K.S. The crystal structure of Citrobacter freundii tyrosine phenol-lyase complexed with 3-(4 -hydroxyphenyl)propionic acid, together with site-directed mutagenesis and kinetic analysis, demonstrates that arginine 381 is required for substrate specificity (1997), Biochemistry, 36, 6502-6510.
Organisms: Citrobacter freundii
Protein: tpl (P31013) (wild type enzyme and mutant enzymes R381A, R381V and R381I)
Substrates and products: O-benzoyl-L-Ser + H2O -> ?; O-benzyl-L-Cys + H2O -> ?; O-benzyl-L-Ser + H2O -> ?; S-benzyl-L-Cys + H2O -> ? + pyruvate + NH3
kcat: the turnover-numbers of the mutant enzyme R381I, R381V and R381A for the substrates S-(o-nitrophenyl)-L-Cys, 3-chloro-L-Ala, O-benzoyl-L-Ser and S-methyl-L-Cys are comparable to those of the wild-type enzyme; 0.5 s-1 for S-benzyl-L-Cys (wild-type enzyme); 0.9 s-1 for S-methyl-L-Cys (wild-type enzyme); 1.7 s-1 for S-ethyl-L-Cys (wild-type enzyme); 2.2 s-1 for L-Tyr (wild-type enzyme); 3 s-1 for 3-chloro-L-Ala (wild-type enzyme); 3.9 s-1 for O-benzyl-L-Cys (wild-type enzyme); 5.1 s-1 for S-(o-nitrophenyl)-L-Cys (wild-type enzyme); 8.3 s-1 for O-benzoyl-L-Ser (wild-type enzyme); 9.7 s-1 for S-(o-nitrophenyl)-L-Cys (wild-type enzyme)
Variants: R381A (beta-elimination activity has been reduced by 0.0001fold compared to wild type enzyme); R381I (no detectable beta-elimination activity with L-Tyr as substrate); R381V (no detectable beta-elimination activity with L-Tyr as substrate)
Crystal structure: tyrosine phenol-lyase complexed with 3-(4'-hydroxyphenyl)propionic acid

Chen, H.Y.; Demidkina, T.V.; Phillips, R.S. Site-directed mutagenesis of tyrosine-71 to phenylalanine in Citrobacter freundii tyrosine phenol-lyase: evidence for dual roles of tyrosine-71 as a general acid catalyst in the reaction mechanism and in cofactor binding (1995), Biochemistry, 34, 12276-12283.
Organisms: Citrobacter freundii
Protein: wild-type enzyme and mutant enzyme Y71F
Substrates and products: 3-chloro-L-Ala + H2O -> ?; O-benzoyl-L-Ser + H2O -> ?; S-(o-nitrophenyl)-L-Cys + H2O -> ?; S-benzyl-L-Cys + H2O -> ? + pyruvate + NH3; S-ethyl-L-Cys + H2O -> ?; S-methyl-L-Cys + H2O -> ? + pyruvate + NH3; Tyr + H2O -> phenol + pyruvate + NH3 (L-Tyr)
KM: 0.05 mM for S-benzyl-L-Cys (mutant enzyme Y71F); 0.1 mM for S-(o-nitrophenyl)-L-Cys (wild-type enzyme); 0.16 mM for S-(o-nitrophenyl)-L-Cys (mutant enzyme Y71F); 0.2 mM for L-Tyr (wild-type enzyme); 0.2 mM for S-benzyl-L-Cys (wild-type enzyme); 0.3 mM for S-ethyl-L-Cys (mutant enzyme Y71F); 0.52 mM for S-methyl-L-Cys (mutant enzyme Y71F); 0.8 mM for O-benzoyl-L-Ser (mutant enzyme Y71F); 2 mM for 3-chloro-L-Ala (mutant enzyme Y71F); 2.9 mM for O-benzoyl-L-Ser (mutant enzyme Y71F); 3.2 mM for 3-chloro-L-Ala (mutant enzyme Y71F); 3.4 mM for S-methyl-L-Cys (wild-type enzyme); 6.6 mM for S-ethyl-L-Cys (wild-type enzyme)
kcat: 0.000217 s-1 for S-ethyl-L-Cys (mutant enzyme Y71F); 0.000383 s-1 for S-methyl-L-Cys (mutant enzyme Y71F); 0.0012 s-1 for S-benzyl-L-Cys (mutant enzyme Y71F); 0.053 s-1 for 3-chloro-L-Ala (mutant enzyme Y71F); 0.15 s-1 for O-benzoyl-L-Ser (mutant enzyme Y71F); 0.25 s-1 for S-(o-nitrophenyl)-L-Cys (mutant enzyme Y71F); 0.7 s-1 for 3-chloro-L-Ala (wild-type enzyme); 0.9 s-1 for S-methyl-L-Cys (wild-type enzyme); 3.5 s-1 for L-Tyr (wild-type enzyme); 8.3 s-1 for O-benzoyl-L-Ser (wild-type enzyme)
Variants: Y71F (no activity for beta-elimination of L-Tyr. Can react with S-alkylcysteines, but these substrates exhibit a 1000-10000fold reduced turnover number compared to wild-type. For substrates with good leaving groups S-(o-nitrophenyl)-L-Cys, 3-chloro-L-Ala and O-benzoyl-L-Ser the mutant enzyme exhibits turnover numbers 1.85-7% those of the wild-type enzyme. Tyr 71 plays a dual role, both in cofactor binding in the absence of substrate and also as a general acid catalyst in the elimination of leaving groups from quinoid intermediates)

Mouratou, B.; Kasper, P.; Gehring, H.; Christen, P. Conversion of tyrosine phenol-lyase to dicarboxylic amino acid beta-lyase, an enzyme not found in nature (1999), J. Biol. Chem., 274, 1320-1325.
Organisms: Escherichia coli, Escherichia coli SV370
Protein: wild-type enzyme, mutant enzyme R100T, mutant enzyme R100T/V283R; SV370 [Escherichia coli]; SV370 [Escherichia coli SV370]
Substrates and products: 3-chloro-L-Ala + H2O -> ? [Escherichia coli, Escherichia coli SV370]; L-2-aminoadipate + H2O -> ? (no activity with wild-type enzyme, activity with mutant enzyme R100T/V283R) [Escherichia coli, Escherichia coli SV370]; L-Asp + H2O -> formate + pyruvate + NH3 (no activity with wild-type enzyme, activity with mutant enzyme R100T/V283R) [Escherichia coli, Escherichia coli SV370]; L-Glu + H2O -> ? (no activity with wild-type enzyme, activity with mutant enzyme R100T/V283R) [Escherichia coli, Escherichia coli SV370]; Tyr + H2O -> phenol + pyruvate + NH3 [Escherichia coli, Escherichia coli SV370]
KM: 0.2 mM for L-Tyr (wild-type enzyme) [Escherichia coli]; 0.21 mM for L-Asp (mutant enzyme R100T/V283R) [Escherichia coli]; 0.32 mM for L-Tyr (mutant enzyme R100T/V283R) [Escherichia coli]; 1.7 mM for 3-chloro-L-Ala (wild-type enzyme) [Escherichia coli]; 5.3 mM for L-Glu (mutant enzyme R100T/V283R) [Escherichia coli]; 46 mM for 3-chloro-L-Ala (mutant enzyme R100T/V283R) [Escherichia coli]; 54 mM for L-Asp (mutant enzyme R100T/V283R) [Escherichia coli]
kcat: 0.11 s-1 for L-Tyr (mutant enzyme R100T/V283R) [Escherichia coli]; 1.13 s-1 for 3-chloro-L-Ala (mutant enzyme R100T/V283R) [Escherichia coli]; 3 s-1 for 3-chloro-L-Ala (wild-type enzyme) [Escherichia coli]; 3.7 s-1 for L-Tyr [Escherichia coli]
Variants: R100T/V283R (increases the beta-elimination activity towards dicarboxylic amino acids, L-Asp, L-Glu and L-2-aminoadipate at least 10000-fold) [Escherichia coli]

Demidkina, T.V.; Barbolina, M.V.; Faleev, N.G.; Sundararaju, B.; Gollnick, P.D.; Phillips, R.S. Threonine-124 and phenylalanine-448 in Citrobacter freundii tyrosine phenol-lyase are necessary for activity with L-tyrosine (2002), Biochem. J., 363, 745-752.
Organisms: Citrobacter freundii
Protein: tpl (P31013)
Reaction and mechanism: L-tyrosine + H2O = phenol + pyruvate + NH3 (mechanism)
Substrates and products: 3-fluoro-L-tyrosine + H2O -> 3-fluoro-phenol + pyruvate + NH3; beta-chloro-L-alanine -> ?; L-tyrosine + H2O -> phenol + pyruvate + NH3; S-(o-nitrophenyl)-L-cysteine -> ?; S-benzyl-L-cysteine -> ?; S-ethyl-L-cysteine -> ?; S-methyl-L-cysteine -> ?
Inhibitors (-): L-phenylalanine; L-tryptophan; L-tyrosine
Ki: 0.2 mM for L-tyrosine (pH 8.0, 30°C); 2 mM for L-phenylalanine (pH 8.0, 30°C); 7 mM for L-tryptophan (pH 8.0, 30°C)
Variants: F448H (very little activity with L-tyrosine, significant activity with S-(o-nitrophenyl)-L-cysteine, S-alkyl-L-cysteine and beta-chloro-L-alanine); T124A (very little activity with L-tyrosine, significant activity with S-(o-nitrophenyl)-L-cysteine, S-alkyl-L-cysteine and beta-chloro-L-alanine); T124D (very little activity with L-tyrosine, significant activity with S-(o-nitrophenyl)-L-cysteine, S-alkyl-L-cysteine and beta-chloro-L-alanine); T124D/F448H (very little activity with L-tyrosine, significant activity with S-(o-nitrophenyl)-L-cysteine, S-alkyl-L-cysteine and beta-chloro-L-alanine)

Watkins, E.B.; Phillips, R.S. Inhibition of tyrosine phenol-lyase from Citrobacter freundii by 2-azatyrosine and 3-azatyrosine (2001), Biochemistry, 40, 14862-14868.
Organisms: Citrobacter freundii
Reaction and mechanism: L-tyrosine + H2O = phenol + pyruvate + NH3 (mechanism)
Inhibitors (-): 2-aza-L-tyrosine (competitive); 3-aza-L-tyrosine (competitive)
Ki: 0.135 mM for 2-aza-L-tyrosine (25°C, pH 7.8); 3.4 mM for 2-aza-L-tyrosine (25°C, pH 7.8)